Compound: 2''-o-p-Coumaroylaloesin
KEGG compound C17781

Properties
* Formula: C28H28O11
* Exact mass: 540.1632
* Mol weight: 540.5153

Cross-references
* PubChem: 96024100
* ChEBI: 81333
* NIKKAJI: J390.316H
